Pathway figure: Targeting mTOR and Glycolysis in HER2-Positive Breast Cancer
Paper: Targeting mTOR and Glycolysis in HER2-Positive Breast Cancer. Ryan W. Holloway, et al. Cancers (Basel). 2021 Jun;13(12):2922. PMC8230691, F1

Caption: Pro-survival signaling in HER2-positive breast cancer and the effect of inhibition of HER2, mTOR, and glycolysis. Schematic representation of signaling pathways in HER2-positive breast cancer cells. HER2 and insulin receptor substrate (IRS) stimulates the RAS-ERK-RSK and Akt-mTOR pathways. Activation of mTOR signaling phosphorylates S6 kinase 1 (S6K) and eukaryotic initiation factor 4E-binding protein 1 (4E-BP1; not shown). The LKB1-AMP-dependent protein kinase alpha (AMPK) pathway negatively regulates mTOR signaling by activation of the mTOR inhibitors tuberous sclerosis complex-1 and -2 (TSC1/2). In HER2-positive breast cancer, HER2 inhibitors reduce the activity of the RAS-ERK-RSK and Akt-mTOR pathways and down-regulate glycolytic activity. However, re-activation of the mTOR pathway occurs, consequently enhancing glycolysis, pro-survival, and cell proliferation pathways. Treatment using mTOR inhibitors, such as rapamycin and rapalogs, in HER2-positive breast cancer prevents phosphorylation of S6K, inhibits cell proliferation, and reduces aerobic glycolysis through down-regulation of glycolytic enzymes. Prolonged inhibition of mTOR activates pro-survival pathways in a pERK-RSK- and Akt-dependent manner. The glucose analog 2-deoxy-D-glucose (2-DG) suppresses aerobic glycolysis, activates PI3K signaling, and promotes phosphorylation of AMPK on T172 to inhibit mTOR signaling.
